Organism: Homo sapiens
Source: TRRUST v2
Content: regulatory links found by sentence-based text mining and checked by hand

Activated targets (3):
- TCF3 (transcription factor 3): PMID 10767331
- NLRP2 (NLR family pyrin domain containing 2): PMID 10767331
- COL4A4 (collagen type IV alpha 4 chain): PMID 11175791

Targets, direction not stated (3):
- NPHS2 (NPHS2 stomatin family member, podocin): PMID 11956244, 11956245
- COL4A1 (collagen type IV alpha 1 chain): PMID 12602071
- CD2AP (CD2 associated protein): PMID 11956244

Transcription factor: LMX1B (LIM homeobox transcription factor 1 beta)
